Reaction catalysed:
- GDP-beta-L-galactose + alpha-D-mannose 1-phosphate = beta-L-galactose 1-phosphate + GDP-alpha-D-mannose
- GDP-alpha-D-glucose + alpha-D-mannose 1-phosphate = alpha-D-glucose 1-phosphate + GDP-alpha-D-mannose
Rhea reactions: GDP-beta-L-galactose + phosphate = beta-L-galactose 1-phosphate + GDP + H(+) (RHEA:27698); GDP-alpha-D-glucose + phosphate = alpha-D-glucose 1-phosphate + GDP + H(+) (RHEA:30387); GDP-beta-L-galactose + alpha-D-mannose 1-phosphate = beta-L-galactose 1-phosphate + GDP-alpha-D-mannose (RHEA:65708); GDP-beta-L-galactose + alpha-D-glucose 1-phosphate = beta-L-galactose 1-phosphate + GDP-alpha-D-glucose (RHEA:65712); GDP-alpha-D-glucose + alpha-D-mannose 1-phosphate = alpha-D-glucose 1-phosphate + GDP-alpha-D-mannose (RHEA:66032)
Pathways recorded on its proteins:
- Cofactor biosynthesis; L-ascorbate biosynthesis via GDP-alpha-D-mannose pathway; L-ascorbate from GDP-alpha-D-mannose (2)

Swiss-Prot proteins (2 in 1 organisms):
- Arabidopsis thaliana (Mouse-ear cress): VTC2 (Q8RWE8), VTC5 (Q9FLP9)

This is EC 2.7.7.69, GDP-L-galactose/GDP-D-glucose: hexose 1-phosphate guanylyltransferase.
Other names: GDP-L-galactose phosphorylase
Class: Transferases (EC 2.-.-.-) > Transferring phosphorus-containing groups (EC 2.7.-.-) > Nucleotidyltransferases (EC 2.7.7.-)
Comments:
- This plant enzyme catalyzes the conversion of GDP-beta-L-galactose and GDP-alpha-D-glucose to beta-L-galactose 1-phosphate and alpha-D-glucose 1-phosphate, respectively.
- The enzyme can use inorganic phosphate as the cosubstrate, but several hexose 1-phosphates, including alpha-D-mannose 1-phosphate, alpha-D-glucose 1-phosphate, and alpha-D-galactose 1-phosphate, are better guanylyl acceptors.
- The enzyme's activity on GDP-beta-L-galactose is crucial for the biosynthesis of L-ascorbate.
